Eremantholide A
KEGG compound C09407
Also called: Eremantholide

Properties
- Formula: C19H24O6
- Exact mass: 348.1573
- Mol weight: 348.39

Classification
- Phytochemical compounds > Terpenoids > Sesquiterpenoids (C15) > Germacrenes

Cross-references
- CAS: 58030-93-6
- PubChem: 11598
- ChEBI: 4816
- KNApSAcK: C00003257
- J-GLOBAL: J700.137A
